Selenocysteinyl-tRNA(Sec) biosynthesis in Mycobacterium sp. (strain KMS)

Class: Aminoacyl-tRNA biosynthesis

Sub-pathway: L-seryl-tRNA(Sec) from L-serine and tRNA(Sec)
Step 1 of 1: Serine--tRNA ligase, gene serS (Mkms_5117), UniProt A1UN98, EC 6.1.1.11
  tRNA(Ser) + L-serine + ATP = L-seryl-tRNA(Ser) + AMP + diphosphate + H(+) [RHEA:12292]
  tRNA(Sec) + L-serine + ATP = L-seryl-tRNA(Sec) + AMP + diphosphate + H(+) [RHEA:42580]
  Location: Cytoplasm
  Evidence for the pathway: by sequence model
